MNXR135488: pectinesterase

Reaction: methanol (MNXM729799) = H2O (WATER)
Not balanced or not checked.
Compounds:
- methanol (MNXM729799; chebi:17790), CH4O, charge 0, SMILES [H]OC([H])([H])[H]
- H2O (WATER; mnx:WATER), H2O, charge 0, SMILES [H]O[H]
EC numbers: 3.1.1.11 (pectinesterase)

The same reaction in each source database:
- ModelSEED rxn07089: H2O = Methanol
